MNXR153445: Enoylglutaryl-[ACP] methyl ester reductase

Reaction: NADP(+) (MNXM5) + Glutaryl-[acyl-carrier protein] methyl ester (MNXM727160) = Enoylglutaryl-[acyl-carrier protein] methyl ester (MNXM727020) + NADPH (MNXM738702)
Not balanced or not checked.
Compounds:
- NADP(+) (MNXM5; chebi:58349), C21H25N7O17P3, charge -3, SMILES NC(=O)C1=CC=C[N+]([C@@H]2O[C@H](COP(=O)([O-])OP(=O)([O-])OC[C@H]3O[C@@H](N4C=NC5=C4N=CN=C5N)[C@H](OP(=O)([O-])[O-])[C@@H]3O)[C@@H](O)[C@H]2O)=C1
- Glutaryl-[acyl-carrier protein] methyl ester (MNXM727160; biggM:gmeACP)
- Enoylglutaryl-[acyl-carrier protein] methyl ester (MNXM727020; biggM:egmeACP)
- NADPH (MNXM738702; chebi:57783), C21H26N7O17P3, charge -4, SMILES NC(=O)C1=CN([C@@H]2O[C@H](COP(=O)([O-])OP(=O)([O-])OC[C@H]3O[C@@H](N4C=NC5=C4N=CN=C5N)[C@H](OP(=O)([O-])[O-])[C@@H]3O)[C@@H](O)[C@H]2O)C=CC1
EC numbers: 1.3.1.10 (enoyl-[acyl-carrier-protein] reductase (NADPH, Si-specific))

The same reaction in each source database:
- BiGG EGMEACPR (Enoylglutaryl-[ACP] methyl ester reductase): Glutaryl-[acyl-carrier protein] methyl ester + Nicotinamide adenine dinucleotide phosphate = Enoylglutaryl-[acyl-carrier protein] methyl ester + H+ + Nicotinamide adenine dinucleotide phosphate - reduced
